Caption: Possible roles for malin in glycogen metabolism. Normal, cytosolic glycogen metabolism involves synthesis by GS and branching enzyme (BE) and degradation by Ph and debranching enzyme (AGL). In this model, active, soluble laforin (LF) is viewed as a necessary component of normal glycogen metabolism, preventing hyperphosphorylation that can lead to insoluble, poorly branched glycogen. Malin could act positively to up-regulate or at least maintain soluble laforin activity simply by forming a complex with laforin or by some other mechanism (pathway a). An alternative possibility would be prevention of the formation of aberrantly structured glycogen by an as yet unknown pathway independent of laforin (pathway b). Finally, malin might act to promote the lysosomal disposal of any aberrantly structured glycogen as it is formed (pathway c).
Paper: Genetic Depletion of the Malin E3 Ubiquitin Ligase in Mice Leads to Lafora Bodies and the Accumulation of Insoluble Laforin. Anna A. DePaoli-Roach, et al. J Biol Chem. 2010 Aug 13;285(33):25372-25381. PMC2919100, FIGURE 9
Pathway figure: Possible roles for malin in glycogen metabolism
